# NsrR regulon

Organism: Saccharophagus degradans 2-40
Source: RegPrecise 3
Regulator type: Transcription factor
Regulation mode: repressor
Size: 2 genes in 1 operons
Method: comparative genomics reconstruction; positions are relative to the first gene's start codon

Regulated operons:
Operon nnrS-nsrR
  Sites: AGATGTAATATACATGCATCT at -82 (score 4.9); AGATGCATAATAAATGTATCT at -56 (score 5.3)
  nnrS (Sde_0102): NnrS protein involved in response to NO
  nsrR (Sde_0101): Nitrite-sensitive transcriptional repressor NsrR

Biological process: Nitrosative stress response
Effector: Nitric oxide
Regulator family: Rrf2
Regulator locus tag: Sde_0101
Regulog: NsrR - Oceanospirillales/Alteromonadales
